A-867744
Type: synthetic organic

Targets:
- nicotinic acetylcholine receptor α3 subunit [CHRNA3] (channel blocker, non-selective; human; α3β4; PMID 19389923)
- nicotinic acetylcholine receptor α4 subunit [CHRNA4] (channel blocker, non-selective; human; α4β2; PMID 19389923)
- nicotinic acetylcholine receptor α7 subunit [CHRNA7] (allosteric modulator, positive, non-selective; human; (α7)5:Type 2; also blocks α3β4 and α4β2; PMID 19389923)